Pathway figure: MM Expressing Active RKIP
Paper: Overexpression of RKIP and its cross-talk with several regulatory gene products in multiple myeloma. Anna Shvartsur, et al. J Exp Clin Cancer Res. 2017;36:62. PMC5420138, F2

Caption: a MM Expressing Active RKIP. Blue arrows signify the interactions of gene products. Black arrows signify whether the expression of the associated gene product is increased or decreased. If RKIP expression is assumed to be high and functional, then high DR5 expression would be expected through the action of NF-κB inhibiting YY1 []. PTEN is expected to be highly expressed through the action of NF-κB inhibiting YY1, which will no longer inhibit PTEN, thus causing PTEN overexpression []. Bcl-2 is overexpressed in the data, but according to findings in literature, if RKIP is overexpressed, Bcl-2 should be inhibited via NF-κB and PTEN [, ]. In the outlined pathway, Fas is expected to be overexpressed, but in the data, Fas is overexpressed in MM []. No clear relationship is determined with RKIP overexpression and Bcl-6, TNFR-2, TRAIL, and TNF-α. b MM Expressing Inactive, Phosphorylated RKIP. Blue arrows signify the interactions of gene products. Black arrows signify whether the expression of the associated gene product is increased or decreased. In multiple myeloma, high RKIP expression often corresponds to phosphorylated RKIP, which is inactive []. Inactive (“low” or phosphorylated RKIP) would correspond to TNF-α overexpression via the expression of NF-κB, since inactive RKIP may not be able to inhibit NF-κB []. This would also correspond to underexpression of Fas via NF-κB's activation of YY1, which would inhibit Fas []. The overexpression of Bcl-2 would be explained via the inactivation of PTEN via YY1 expression and the activation of Bcl-2 with NF-κB [, ] However, in the data, PTEN and DR5 are overexpressed and Bcl-6 is underexpressed, which is opposite to their expected expression found literature findings [, ]. There is no clear relationship between RKIP inactivation and TNFR-2 and TRAIL levels
